Pathway figure: UPR Signaling During Influenza A Virus Infection.Upon IAV infection, BiP is released from UPR proteins (e.g
Paper: PMC6527025
Text mining of the figure suggests these Homo sapiens genes: EIF2A, ATF4, ATF6, XBP1, EDEM1, EDEM2
